# GloR regulon

Organism: Petrotoga mobilis SJ95
Source: RegPrecise 3
Regulator type: Transcription factor
Regulation mode: repressor
Size: 11 genes in 1 operons
Method: comparative genomics reconstruction; positions are relative to the first gene's start codon

Regulated operons:
- gloR-Pmob_1600-Pmob_1601-Pmob_1602-Pmob_1603-Pmob_1604-Pmob_1605-gloR-Pmob_1607-fucI-Pmob_1609. Site: AACGCAAACGATTGCTTA at -43 (score 6.1). Genes: gloR (Pmob_1599): Predicted fucose-glucose oligosaccharide utilization regulator, LacI family; Pmob_1600: periplasmic binding protein/LacI transcriptional regulator; Pmob_1601: ABC transporter related; Pmob_1602: Monosaccharide-transporting ATPase; Pmob_1603: RbsD or FucU transport; Pmob_1604: Transaldolase-like protein; Pmob_1605: Auxin Efflux Carrier; gloR (Pmob_1606): Predicted fucose-glucose oligosaccharide utilization regulator, LacI family; Pmob_1607: methyl-accepting chemotaxis sensory transducer; fucI (Pmob_1608): Putative L-fucose isomerase; Pmob_1609: Xylulokinase.

Biological process: Fucose-glucose oligosaccharide utilization
Regulator family: LacI
Regulator locus tag: Pmob_1599
Regulog: GloR - Thermotogales
